MNXR186592: reaction in the MetaNetX namespace

Reaction: a (7Z,10Z)-hexadecadienoyl-containing glycerolipid (MNXM146702) + 2 Reduced-ferredoxins (MNXM681091) + O2 (MNXM735438) = a (7Z,10Z,13Z)-hexadecatrienoyl-containing glycerolipid (MNXM146703) + 2 Oxidized-ferredoxins (MNXM588581) + 2 H2O (WATER)
Not balanced or not checked.
Compounds:
- a (7Z,10Z)-hexadecadienoyl-containing glycerolipid (MNXM146702; chebi:88268), C16H27O*, charge 0, SMILES [*]C(=O)CCCCC/C=C\C/C=C\CCCCC
- Reduced-ferredoxins (MNXM681091; seedM:cpd28082), Fe2S2*8, charge 5, SMILES [*][*][Fe+2]1([*][*])S[Fe+3]([*][*])([*][*])S1
- O2 (MNXM735438; chebi:15379), O2, charge 0, SMILES O=O
- a (7Z,10Z,13Z)-hexadecatrienoyl-containing glycerolipid (MNXM146703; chebi:88269), C16H25O*, charge 0, SMILES [*]C(=O)CCCCC/C=C\C/C=C\C/C=C\CC
- Oxidized-ferredoxins (MNXM588581; seedM:cpd27757), Fe2S2*8, charge 6, SMILES [*][*][Fe+3]1([*][*])S[Fe+3]([*][*])([*][*])S1
- H2O (WATER; mnx:WATER), H2O, charge 0, SMILES [H]O[H]

The same reaction in each source database:
- ModelSEED rxn45939: O2 + 2 H+ + 2 Reduced-ferredoxins + CPD-17293 = 2 H2O + 2 Oxidized-ferredoxins + CPD-17292
